MNXR195219: reaction in the MetaNetX namespace

Reaction: 17beta-Estradiol-alpha-1-fetoprotein complex = Alpha-1-fetoprotein + 17beta-estradiol
Not balanced or not checked.
Compounds:
- 17beta-Estradiol-alpha-1-fetoprotein complex (MNXM1137499; sabiorkM:32252)
- Alpha-1-fetoprotein (MNXM1137500; sabiorkM:32253)
- 17beta-estradiol (MNXM733896; chebi:16469), C18H24O2, charge 0, SMILES C[C@]12CC[C@@H]3C4=CC=C(O)C=C4CC[C@H]3[C@@H]1CC[C@@H]2O

The same reaction in each source database:
- SABIO-RK 15841: Estradiol-17beta + Alpha-1-fetoprotein = 17beta-Estradiol-alpha-1-fetoprotein complex
